MicroRNAs Expression in Response to rhNGF in Epithelial Corneal Cells: Focus on Neurotrophin Signaling Pathway
MicroRNAs Expression in Response to rhNGF in Epithelial Corneal Cells: Focus on Neurotrophin Signaling Pathway. Chiara Compagnoni, et al. Int J Mol Sci. 2022 Apr;23(7):3597. PMC8998691, F3

Target genes of significant miRNAs in neurotrophin signaling pathway. Colors of boxes as follows: blue: predicted target genes from DIANA-microT analysis; violet: experimentally-supported target genes from DIANA-TarBase analysis; yellow: target genes identified by both DIANA-microT and TarBase algorithms; white: genes not identified as target of significant miRs here described.Arrows as follows: regular line: molecular interaction or relation; dotted line: indirect link or unknown reaction. Modified from DIANA tools/KEGG.

Possible Homo sapiens genes, matched automatically to the figure's text: NGF, NTF3, NTRK2, NTRK3, KIDINS220, ABL1, SHC1, SHC4, IRS1, PLCG2, PLCG1, CRK, CRKL, GRB2, GAB1, PSEN1, TRAF6, CDC42, RAC1, RIPK2, IRAK1, PTPN11, PIK3CA, YWHAE, CALM2, MAP3K1, KRAS, ARHGDIB, CAMK2B, BRAF, TP73, RHOA, MAP3K3, AKT3, TP53, JUN, MAP2K5, MAP2K1, BAD, BAX, RELA, NFKBIA, MAPKAPK2, RPS6KA3, FASLG, BCL2
Possible Mus musculus genes, matched automatically to the figure's text: Ngf, Ntf3, Ntrk2, Ntrk3, Kidins220, Abl1, Shc1, Shc4, Irs1, Plcg2, Plcg1, Crk, Crkl, Grb2, Gab1, Psen1, Traf6, Cdc42, Rac1, Ripk2, Irak1, Ptpn11, Pik3ca, Ywhae, Calm2, Map3k1, Kras, Nras, Arhgdib, Camk2b, Braf, Rhoa, Mapk8, Mapk10, Map3k3, Akt3, Jun, Map2k5, Map2k1, Mapk14, Bad, Bax, Rela, Nfkbia, Mapkapk2, Rps6ka3, Bcl2
